SynGO synapse annotation of RAB26
Organism: Homo sapiens
Type: Gene Ontology causal activity model
Rationale: Immunolabeling of highly purified synaptic vesicles with antibodies selective for Rab26 by immuno electron microscopy and immunoblotting indicates the presence of this GTPase in synaptic vesicles. Fluorescence microscopy with anti-Rab26 antibodies further indicate the localisation of endogenous Rab26 to presynaptic compartments via colocalisation with synaptotagmin 1. Uniprot: Lipidation 253/254 S-geranylgeranyl cysteine. Experimental description: Sequencing of cDNA encoded by plasmid. Not mentioned in the paper. 19/01/2017 Pim Note: please note that the expert that created this annotation is part of the lab that created this publication. The species information is therefore derived from direct communication with the authors.
Gene products: RAB26

Annotated activities:
1. activity of RAB26 [cell fractionation, cell-based assay, confocal microscopy, electron microscopy, immunodetection assay, over expression analysis, qualitative western immunoblotting, wide-field fluorescence microscopy: PMID 25643395]
   occurs in: synaptic vesicle membrane (part of hippocampal formation) [PMID 25643395]